Organism: Escherichia coli K-12

## Reactions catalysed
2 Pyruvic acid + Hydrogen Ion => Carbon dioxide + (S)-2-Acetolactate
Pyruvic acid => Carbon dioxide + 2-Acetolactate 

## Subunits
Acetolactate synthase isozyme 3 large subunit (ilvI, UniProt P00893), 2 copies, EC 2.2.1.6. Involved in magnesium ion binding. 2 pyruvate = 2-acetolactate + CO(2).
Acetolactate synthase isozyme 3 small subunit (ilvH, UniProt P00894), 2 copies, EC 2.2.1.6. Involved in acetolactate synthase activity. 2 pyruvate = 2-acetolactate + CO(2).

Enzyme or complex: acetolactate synthase / acetohydroxybutanoate synthase